# Fistularin 2
KEGG compound C17161

Properties
  Formula: C22H21Br4N3O8
  Exact mass: 770.8062
  Mol weight: 775.0334

Cross-references
  CAS: 73622-21-6
  PubChem: 96023604
  ChEBI: 80951
  NIKKAJI: J2.805.663J
